MNXR189193: (3R,6Z,9Z,12Z,15Z,18Z,21Z)-3-hydroxytetracosahexaenoyl-CoA hydro-lyase

Reaction: (3R)-hydroxy-(6Z,9Z,12Z,15Z,18Z,21Z)-tetracosahexaenoyl-CoA (MNXM1103305) = (2E,6Z,9Z,12Z,15Z,18Z,21Z)-tetracosaheptaenoyl-CoA (MNXM739454) + H2O (WATER)
Mass and charge balanced.
Compounds:
- (3R)-hydroxy-(6Z,9Z,12Z,15Z,18Z,21Z)-tetracosahexaenoyl-CoA (MNXM1103305; chebi:229700), C45H66N7O18P3S, charge -4, SMILES CC/C=C\C/C=C\C/C=C\C/C=C\C/C=C\C/C=C\CC[C@@H](O)CC(=O)SCCNC(=O)CCNC(=O)[C@H](O)C(C)(C)COP(=O)([O-])OP(=O)([O-])OC[C@H]1O[C@@H](N2C=NC3=C2N=CN=C3N)[C@H](O)[C@@H]1OP(=O)([O-])[O-]
- (2E,6Z,9Z,12Z,15Z,18Z,21Z)-tetracosaheptaenoyl-CoA (MNXM739454; chebi:76360), C45H64N7O17P3S, charge -4, SMILES CC/C=C\C/C=C\C/C=C\C/C=C\C/C=C\C/C=C\CC/C=C/C(=O)SCCNC(=O)CCNC(=O)[C@H](O)C(C)(C)COP(=O)([O-])OP(=O)([O-])OC[C@H]1O[C@@H](N2C=NC3=C2N=CN=C3N)[C@H](O)[C@@H]1OP(=O)([O-])[O-]
- H2O (WATER; mnx:WATER), H2O, charge 0, SMILES [H]O[H]
EC numbers: 4.2.1.-; 4.2.1.119 (enoyl-CoA hydratase 2)

The same reaction in each source database:
- KEGG R07935 ((3R,6Z,9Z,12Z,15Z,18Z,21Z)-3-hydroxytetracosahexaenoyl-CoA hydro-lyase): (3R,6Z,9Z,12Z,15Z,18Z,21Z)-3-Hydroxytetracosahexaenoyl-CoA <=> (2E,6Z,9Z,12Z,15Z,18Z,21Z)-Tetracosaheptaenoyl-CoA + H2O
- Rhea 79187: (2E,6Z,9Z,12Z,15Z,18Z,21Z)-tetracosaheptaenoyl-CoA + H2O = (3R)-hydroxy-(6Z,9Z,12Z,15Z,18Z,21Z)-tetracosahexaenoyl-CoA
- ModelSEED rxn07725 (R07935): (6Z,9Z,12Z,15Z,18Z,21Z)-3-Hydroxytetracosahexa-6,9,12,15,18,21- enoyl-CoA = H2O + (2E,6Z,9Z,12Z,15Z,18Z,21Z)-Tetracosahepta-2,6,9,12,15,18,21-enoyl- CoA
